Complex: Myosin class II complex
Organism: Saccharomyces cerevisiae S288C
Complex Portal accession: CPX-1426
Also called: Myosin class 2 complex
Assembly: Heterohexamer

Building block of the class II myosin bipolar filament, responsible for the anti-parallel sliding of actin filaments. Plays a role in cell separation, appearing to form thick filaments that scaffold the assembly of the division machinery. The myosin heavy chain motor domain mediates the ATP-dependent interaction with the F-actin cytoskeleton. The myosin neck region with the bound light chains acts as a rigid lever arm that amplifies movements within the myosin motor domain into a large mechanical stroke that directionally propels the myosin along the actin filament.

Properties: The MYO1 molecules dimarize via long apha-helical tails,

Gene Ontology: actin binding (GO:0003779); microfilament motor activity (GO:0000146); ATPase activity (GO:0016887); ATP binding (GO:0005524); cell separation after cytokinesis (GO:0000920); myosin II complex (GO:0016460); cellular bud neck (GO:0005935)

Components:
1. MYO1 (Myosin-1, UniProt P08964), 2 copies
2. MLC1 (Myosin light chain 1, UniProt P53141), 2 copies
3. MLC2 (Myosin light chain 2, UniProt Q06580), 2 copies

Evidence: biological system reconstruction evidence based on inference from background scientific knowledge used in manual assertion (ECO:0005547)
References: PMID 24467403